Pathway: glycogen biosynthesis
Organism: Chlamydia trachomatis serovar A (strain ATCC VR-571B / DSM 19440 / HAR-13)

Class: Glycan biosynthesis

Member: Glycogen synthase, gene glgA (CTA_0869), UniProt Q3KKP3, EC 2.4.1.21
  [(1->4)-alpha-D-glucosyl](n) + ADP-alpha-D-glucose = [(1->4)-alpha-D-glucosyl](n+1) + ADP + H(+) [RHEA:18189]
  Function: Synthesizes alpha-1,4-glucan chains using ADP-glucose.
  Evidence for the pathway: by sequence model
Member: 1,4-alpha-glucan branching enzyme GlgB, gene glgB (CTA_0946), UniProt Q3KKH0, EC 2.4.1.18
  Transfers a segment of a (1->4)-alpha-D-glucan chain to a primary hydroxy group in a similar glucan chain.
  Function: Catalyzes the formation of the alpha-1,6-glucosidic linkages in glycogen by scission of a 1,4-alpha-linked oligosaccharide from growing alpha-1,4-glucan chains and the subsequent attachment of the oligosaccharide to the alpha-1,6 position.
  Evidence for the pathway: by sequence model
